Reaction catalysed:
- 11-hydroxyferruginol + 3 reduced [NADPH--hemoprotein reductase] + 3 O2 = carnosate + 3 oxidized [NADPH--hemoprotein reductase] + 4 H2O + 4 H(+)
Rhea reactions: 11-hydroxyferruginol + 3 reduced [NADPH--hemoprotein reductase] + 3 O2 = carnosate + 3 oxidized [NADPH--hemoprotein reductase] + 4 H2O + 4 H(+) (RHEA:55432)
Cofactors recorded on its proteins: heme (4)
Pathways recorded on its proteins:
- Secondary metabolite biosynthesis; terpenoid biosynthesis (4)

Swiss-Prot proteins (4 in 3 organisms):
- Salvia fruticosa (Greek sage): CYP76AK6 (A0A1D8QMD1)
- Salvia pomifera (Apple sage): CYP76AK6 (A0A0S1TPC7)
- Salvia rosmarinus (Rosemary) (Rosmarinus officinalis): CYP76AK7 (A0A1D8QMD2), CYP76AK8 (A0A1D8QMG4)

This is EC 1.14.14.61, carnosic acid synthase.
Other names: CYP76AK6; CYP76AK7; CYP76AK8
Class: Oxidoreductases (EC 1.-.-.-) > Acting on paired donors, with incorporation or reduction of molecular oxygen. The oxygen incorporated need not be derived from O2 (EC 1.14.-.-) > With reduced flavin or flavoprotein as one donor, and incorporation of one atom of oxygen (EC 1.14.14.-)
Comments:
- Isolated from the plants Salvia pomifera (apple sage), S. miltiorrhiza (red sage), S. fruticosa (Greek sage) and Rosmarinus officinalis (Rosemary).
